(+)-(S)-Carvone (cpd19107) in ModelSEED biochemistry

formula C10H14O, charge 0, mass 150.0; SMILES C=C(C)[C@H]1CC=C(C)C(=O)C1; InChIKey ULDHMXUKGWMISQ-VIFPVBQESA-N

Synonyms: (+)-(4S)-carvone; (+)-Carvone; (+)-carvone; (4S)-carvone; (4S)-p-mentha-1(6),8-dien-2-one; (5S)-2-methyl-5-(1-methylethenyl)-2-cyclohexen-1-one; (5S)-2-methyl-5-(prop-1-en-2-yl)cyclohex-2-en-1-one; (S)-(+)-p-mentha-6,8-dien-2-one

KEGG C11383; MetaCyc CPD-10037; ChEBI 15399

Formed in:
- 2,6-dichloroindophenol + (4S,6S)-cis-Carveol => Reduced 2,6-Dichlorophenolindophenol + (+)-(S)-Carvone (rxn25544)
- (1R,4S)-Iso-dihydrocarvone + Acceptor <=> (+)-(S)-Carvone + Donor-H2 (rxn25559, EC 1.3.99.25)
- 2,6-dichloroindophenol + (+)-trans-Carveol => Reduced 2,6-Dichlorophenolindophenol + (+)-(S)-Carvone (rxn25946)
- NAD + (+)-trans-Carveol <=> NADH + H+ + (+)-(S)-Carvone (rxn39608, EC 1.1.1.275)
- (4S,6S)-cis-Carveol => 2 H+ + (+)-(S)-Carvone (rxn39693)
- NAD + (4S,6S)-cis-Carveol <=> NADH + H+ + (+)-(S)-Carvone (rxn49711)
- (1R,4S)-Iso-dihydrocarvone + Sulfur-Acceptors <=> 2 H+ + (+)-(S)-Carvone + Donor-H2 (rxn50072)
- (+)-trans-Carveol + a mycofactocinone <=> (+)-(S)-Carvone + a mycofactocinol (rxn57306)
- (4S,6S)-cis-Carveol + a mycofactocinone <=> (+)-(S)-Carvone + a mycofactocinol (rxn59046)
Consumed in:
- AH2 + (+)-(S)-Carvone <=> (1R,4S)-Iso-dihydrocarvone + A (rxn39692)